Organism: Francisella tularensis subsp. tularensis (strain FSC 198)

Member: Phosphate acyltransferase, gene plsX (FTF1372), UniProt Q14GM4, EC 2.3.1.274
  a fatty acyl-[ACP] + phosphate = an acyl phosphate + holo-[ACP] [RHEA:42292]
  Location: Cytoplasm
  Function: Catalyzes the reversible formation of acyl-phosphate (acyl-PO(4)) from acyl-[acyl-carrier-protein] (acyl-ACP). This enzyme utilizes acyl-ACP as fatty acyl donor, but not acyl-CoA.
  Evidence for the pathway: by sequence model
Member: Glycerol-3-phosphate acyltransferase, gene plsY (FTF1123), UniProt Q14H98, EC 2.3.1.275
  an acyl phosphate + sn-glycerol 3-phosphate = a 1-acyl-sn-glycero-3-phosphate + phosphate [RHEA:34075]
  Location: Cell inner membrane; Multi-pass membrane protein
  Evidence for the pathway: by sequence model

Pathway: phospholipid metabolism (lipid metabolism) in Francisella tularensis subsp. tularensis (strain FSC 198).
